Pathway figure: Results of Pancancer Pathway Panel analysis
Paper: miR-106b-5p and miR-17-5p could predict recurrence and progression in breast ductal carcinoma in situ based on the transforming growth factor-beta pathway. Jieun Lee, et al. Breast Cancer Res Treat. 2019;176(1):119-130. PMC6548759, F3
Automatic matches of the figure's words to Homo sapiens gene names (unchecked): BAMBI, SMAD4, IFNG, RBX1, CUL1, SKP1, LTBP1, E2F4, TGFBR1, SP1, RHOA, FST, PITX2, NODAL, THBS1

Caption: Results of Pancancer Pathway Panel analysis. In TGF-β signaling pathway, group B showed downregulation of TGF-β and TGFβRII, which is depicted in green color. Other genes involved in TGF-β signaling pathways were also down-regulated
